Organism: Burkholderia thailandensis (strain ATCC 700388 / DSM 13276 / CCUG 48851 / CIP 106301 / E264)

Sub-pathway: glycine from L-serine
Step 1 of 1: Serine hydroxymethyltransferase 1, gene glyA1 (BTH_I1379), UniProt Q2SYS4, EC 2.1.2.1
  (6R)-5,10-methylene-5,6,7,8-tetrahydrofolate + glycine + H2O = (6S)-5,6,7,8-tetrahydrofolate + L-serine [RHEA:15481]
  Cofactors: pyridoxal 5'-phosphate
  Location: Cytoplasm
  Evidence for the pathway: by sequence model
Step 1 of 1: Serine hydroxymethyltransferase 2, gene glyA2 (BTH_II1868), UniProt Q2T437, EC 2.1.2.1
  (6R)-5,10-methylene-5,6,7,8-tetrahydrofolate + glycine + H2O = (6S)-5,6,7,8-tetrahydrofolate + L-serine [RHEA:15481]
  Cofactors: pyridoxal 5'-phosphate
  Location: Cytoplasm
  Function: Catalyzes the reversible interconversion of serine and glycine with tetrahydrofolate (THF) serving as the one-carbon carrier. This reaction serves as the major source of one-carbon groups required for the biosynthesis of purines, thymidylate, methionine, and other important biomolecules. Also exhibits THF-independent aldolase activity toward beta-hydroxyamino acids, producing glycine and aldehydes, via a retro-aldol mechanism.
  Evidence for the pathway: by sequence model

Pathway: glycine biosynthesis (amino-acid biosynthesis) in Burkholderia thailandensis (strain ATCC 700388 / DSM 13276 / CCUG 48851 / CIP 106301 / E264).
